hydroxy-2-naphthalenyl-methyl phosphonic acid trisacetoxymethylester
Mesocricetus auratus, Comparative Toxicogenomics Database, MeSH C519736

Effects on cell and tissue processes:
- hydroxy-2-naphthalenyl-methyl phosphonic acid trisacetoxymethylester affects ATP biosynthetic process, in Pancreas, Insulin-Secreting Cells, Cell Line (PMID 29042286)
- [hydroxy-2-naphthalenyl-methyl phosphonic acid trisacetoxymethylester affects ATP biosynthetic process] which affects the abundance of inositol pentaphosphate analog, in Pancreas, Insulin-Secreting Cells, Cell Line (PMID 29042286)
